Pathway figure: Molecular pathway changes caused by TTFields combined with radiotherapy or drugs in GBM, MPM, NSCLC, and breast cancer
Paper: The schemes, mechanisms and molecular pathway changes of Tumor Treating Fields (TTFields) alone or in combination with radiotherapy and chemotherapy. Guilong Tanzhu, et al. Cell Death Discov. 2022;8:416. PMC9553876, F2
Text mining of the figure suggests these Homo sapiens genes: FANCD2, BRCA1, FANCA, JUN, STAT3
Text mining of the figure suggests these Mus musculus genes: Fancd2, Brca1, ac, Fanca, Ad, ba, Jun, Stat3

Caption: A Lung cancer or MPM. A Aa–c TTFields combined with radiation causes DNA damage but reduces DNA damage repair by inhibiting the expression of FANCA, FANCD2, FANCJ, and BRCA. A Ad In addition, TTFields promotes the phosphorylation of AKT, which in turn promotes the phosphorylation of FOXO3A, reduces the nuclear entry of FOXO3A, and inhibits the expression of BIM, which ultimately leads to the weakening of the efficacy of Osimertinib. B Breast cancer. B Ba TTFields enhances breast cancer sensitivity to Trastuzumab by inhibiting AKT phosphorylation. C Glioblastoma. C Ca TTFields inhibits the phosphorylation of AKT, JUN, P38, and ERK, resulting in enhanced radiosensitivity while inhibiting ciliogenesis and enhancing the sensitivity of GBM to Temozolomide. C Cb In addition, TTFields combined with Sorafenib or hyperthermia resulted in cell death by inhibiting STAT3. C Cc TTFields inhibits ciliogenesis, thereby suppressing sensitivity to Temozolomide.
